Olfr594 (MGI:MGI:3030428)
GO-CAM causal activity model. Organism: Mus musculus.

Annotated activities:
- Or52e3 acts causally upstream of or within sensory perception of smell [sequence alignment: PMID 14611657]
- Or52e3 acts causally upstream of or within G protein-coupled receptor signaling pathway [sequence alignment: PMID 14611657]
- Or52e3 has olfactory receptor activity [sequence alignment: PMID 14611657]
Other statements:
- Or52e3 (located in membrane) [sequence alignment: PMID 14611657]